Carveol Attenuates Seizure Severity and Neuroinflammation in Pentylenetetrazole-Kindled Epileptic Rats by Regulating the Nrf2 Signaling Pathway
Carveol Attenuates Seizure Severity and Neuroinflammation in Pentylenetetrazole-Kindled Epileptic Rats by Regulating the Nrf2 Signaling Pathway. Arooj Mohsin Alvi, et al. Oxid Med Cell Longev. 2021;2021:9966663. PMC8376446, F2

Diagrammatic illustration of the experimental protocol. The treatment protocol was performed for 15 days. In all these groups, a loading dose of PTZ (40 mg/kg, IP) was injected 30 mins after drug treatment (ATRA, carveol, or diazepam), except in the saline group. Brain tissues were collected after 24 h of the last dose for further analysis.
